Organism: Saccharomyces cerevisiae S288C
EC: 6.4.1.2; 6.3.4.14
Copies in the complex: 4

Function
Carries out three functions: biotin carboxyl carrier protein, biotin carboxylase and carboxyltransferase. Involved in the synthesis of very-long-chain fatty acid synthesis which is required to maintain a functional nuclear envelope. Required for acylation and vacuolar membrane association of VAC8 which is necessary to maintain a normal morphology of the vacuole.

Reactions catalysed
Acetyl-CoA + Adenosine triphosphate + Hydrogen carbonate <=> Adenosine diphosphate + Pyrophosphate + Malonyl-CoA

Enzyme or complex: Pyruvate carboxylase, mitochondrial (Acetyl-CoA carboxylase, ACC1, UniProt Q00955)